Peptidoglycan biosynthesis in Pseudomonas aeruginosa (strain LESB58)

Class: Cell wall biogenesis

Member: Phospho-N-acetylmuramoyl-pentapeptide-transferase, gene mraY (PLES_47941), UniProt B7UZJ3, EC 2.7.8.13
  UDP-N-acetyl-alpha-D-muramoyl-L-alanyl-gamma-D-glutamyl-meso-2,6-diaminopimeloyl-D-alanyl-D-alanine + di-trans,octa-cis-undecaprenyl phosphate = di-trans,octa-cis-undecaprenyl diphospho-N-acetyl-alpha-D-muramoyl-L-alanyl-D-glutamyl-meso-2,6-diaminopimeloyl-D-alanyl-D-alanine + UMP [RHEA:28386]
  Cofactors: Mg(2+)
  Location: Cell inner membrane; Multi-pass membrane protein
  Function: Catalyzes the initial step of the lipid cycle reactions in the biosynthesis of the cell wall peptidoglycan: transfers peptidoglycan precursor phospho-MurNAc-pentapeptide from UDP-MurNAc-pentapeptide onto the lipid carrier undecaprenyl phosphate, yielding undecaprenyl-pyrophosphoryl-MurNAc-pentapeptide, known as lipid I.
  Evidence for the pathway: by sequence model
Member: UDP-N-acetylglucosamine 1-carboxyvinyltransferase, gene murA (PLES_48291), UniProt B7UZY9, EC 2.5.1.7
  phosphoenolpyruvate + UDP-N-acetyl-alpha-D-glucosamine = UDP-N-acetyl-3-O-(1-carboxyvinyl)-alpha-D-glucosamine + phosphate [RHEA:18681]
  Location: Cytoplasm
  Evidence for the pathway: by sequence model
Member: UDP-N-acetylmuramate--L-alanine ligase, gene murC (PLES_47901), UniProt B7UZI9, EC 6.3.2.8
  UDP-N-acetyl-alpha-D-muramate + L-alanine + ATP = UDP-N-acetyl-alpha-D-muramoyl-L-alanine + ADP + phosphate + H(+) [RHEA:23372]
  Location: Cytoplasm
  Function: Cell wall formation.
  Evidence for the pathway: by sequence model
Member: UDP-N-acetylglucosamine--N-acetylmuramyl-(pentapeptide) pyrophosphoryl-undecaprenol N-acetylglucosamine transferase, gene murG (PLES_47911), UniProt B7UZJ0, EC 2.4.1.227
  di-trans,octa-cis-undecaprenyl diphospho-N-acetyl-alpha-D-muramoyl-L-alanyl-D-glutamyl-meso-2,6-diaminopimeloyl-D-alanyl-D-alanine + UDP-N-acetyl-alpha-D-glucosamine = di-trans,octa-cis-undecaprenyl diphospho-[N-acetyl-alpha-D-glucosaminyl-(1->4)]-N-acetyl-alpha-D-muramoyl-L-alanyl-D-glutamyl-meso-2,6-diaminopimeloyl-D-alanyl-D-alanine + UDP + H(+) [RHEA:31227]
  Location: Cell inner membrane; Peripheral membrane protein; Cytoplasmic side
  Function: Cell wall formation. Catalyzes the transfer of a GlcNAc subunit on undecaprenyl-pyrophosphoryl-MurNAc-pentapeptide (lipid intermediate I) to form undecaprenyl-pyrophosphoryl-MurNAc-(pentapeptide)GlcNAc (lipid intermediate II).
  Evidence for the pathway: by sequence model
Member: Glutamate racemase, gene murI (PLES_50481), UniProt B7V0K8, EC 5.1.1.3
  L-glutamate = D-glutamate [RHEA:12813]
  Function: Provides the (R)-glutamate required for cell wall biosynthesis.
  Evidence for the pathway: by sequence model
